Type: protein
Organism: Homo sapiens

Curated causal relations that act on it:
1. CHRM3 (Muscarinic acetylcholine receptor M3) up-regulates the activity of [this protein] by binding.
  Evidence (PMID 31160049; Homo sapiens, HEK-293A cell; GPCR-Ga dataset): Here we systematically quantified ligand-induced interactions between 148 GPCRs and all 11 unique G alpha subunit C-termini. For each receptor, we probed chimeric G alpha subunit activation via a transforming growth factor-alpha (TGF alpha) shedding response in HEK293 cells lacking endogenous Gq/11- and G12/13- signaling.   We defined positive coupling if any member of the subfamily scored LogRAi ≥ -1 and negative coupling if all of the members scored LogRAi < -1 (Figure 3A-B). ROC analysis gives AUC = 0.78 (Figure S4A) when considering high-confidence known coupling data and suggested a threshold of LogRAi ≥ -1.0 for defining true couplings.   The score associated to this interaction has a LogRAi ≥ -1.0.
  Evidence (PMID 35302493; Homo sapiens, HEK-293A cell; Subtype(s): G15; Source: Bouvier, Martemyanov; Cell line: HEK293T (Bouvier, Martemyanov); % of 1' G protein subtype (GproteinDb merged): 74%): This study describes the development and validation of a genetically encoded ebBRET-based biosensor platform allowing live-cell mapping of GPCR-G protein coupling preferences covering 12 heterotrimeric G proteins. Profiling of 100 therapeutically relevant human GPCRs resulted in 1500 pathway-specific concentration-response curves and revealed a great diversity of coupling profiles ranging from exquisite selectivity to broad promiscuity.In our dataset, which is the first using unmodified GPCRs and Gα proteins (except for Gs), 29% of the receptors coupled to only one family, whereas others displayed more promiscuity by coupling to 2, 3, or 4 families (36%, 25%, and 10%, respectively).
  Evidence (PMID 37742189; Homo sapiens, HEK-293A cell; Subtype(s): G15; Source: Bouvier, Martemyanov; Cell line: HEK293T (Bouvier, Martemyanov); % of 1' G protein subtype (GproteinDb merged): 74%): Here, we quantitatively measure the enzymatic activity of GPCRs in living cells and reveal the G protein selectivity of 124 GPCRs with the exact rank order of their G protein preference. Using this information, we establish a classification of GPCRs by functional selectivity, discover the existence of a G12/13-coupled receptor, G15-coupled receptors, and a variety of subclasses for Gi/o-, Gq-, and Gs-coupled receptors, culminating in development of the predictive algorithm of G protein selectivity.
2. CHRM4 (Muscarinic acetylcholine receptor M4) up-regulates the activity of [this protein] by binding.
  Evidence (PMID 35302493; Homo sapiens, HEK-293A cell; Subtype(s): G15; Source: Bouvier, Martemyanov; Cell line: HEK293T (Bouvier, Martemyanov); % of 1' G protein subtype (GproteinDb merged): 40%): This study describes the development and validation of a genetically encoded ebBRET-based biosensor platform allowing live-cell mapping of GPCR-G protein coupling preferences covering 12 heterotrimeric G proteins. Profiling of 100 therapeutically relevant human GPCRs resulted in 1500 pathway-specific concentration-response curves and revealed a great diversity of coupling profiles ranging from exquisite selectivity to broad promiscuity.In our dataset, which is the first using unmodified GPCRs and Gα proteins (except for Gs), 29% of the receptors coupled to only one family, whereas others displayed more promiscuity by coupling to 2, 3, or 4 families (36%, 25%, and 10%, respectively).
  Evidence (PMID 37742189; Homo sapiens, HEK-293A cell; Subtype(s): G15; Source: Bouvier, Martemyanov; Cell line: HEK293T (Bouvier, Martemyanov); % of 1' G protein subtype (GproteinDb merged): 40%): Here, we quantitatively measure the enzymatic activity of GPCRs in living cells and reveal the G protein selectivity of 124 GPCRs with the exact rank order of their G protein preference. Using this information, we establish a classification of GPCRs by functional selectivity, discover the existence of a G12/13-coupled receptor, G15-coupled receptors, and a variety of subclasses for Gi/o-, Gq-, and Gs-coupled receptors, culminating in development of the predictive algorithm of G protein selectivity.
3. CHRM5 (Muscarinic acetylcholine receptor M5) up-regulates the activity of [this protein] by binding.
  Evidence (PMID 31160049; Homo sapiens; GPCR-Ga dataset): Here we systematically quantified ligand-induced interactions between 148 GPCRs and all 11 unique G alpha subunit C-termini. For each receptor, we probed chimeric G alpha subunit activation via a transforming growth factor-alpha (TGF alpha) shedding response in HEK293 cells lacking endogenous Gq/11- and G12/13- signaling.   We defined positive coupling if any member of the subfamily scored LogRAi ≥ -1 and negative coupling if all of the members scored LogRAi < -1 (Figure 3A-B). ROC analysis gives AUC = 0.78 (Figure S4A) when considering high-confidence known coupling data and suggested a threshold of LogRAi ≥ -1.0 for defining true couplings.   The score associated to this interaction has a LogRAi ≥ -1.0.
  Evidence (PMID 37742189; Homo sapiens, HEK-293A cell; Subtype(s): G15; Source: Martemyanov; Cell line: HEK293T (Martemyanov); % of 1' G protein subtype (GproteinDb merged): 53%): Here, we quantitatively measure the enzymatic activity of GPCRs in living cells and reveal the G protein selectivity of 124 GPCRs with the exact rank order of their G protein preference. Using this information, we establish a classification of GPCRs by functional selectivity, discover the existence of a G12/13-coupled receptor, G15-coupled receptors, and a variety of subclasses for Gi/o-, Gq-, and Gs-coupled receptors, culminating in development of the predictive algorithm of G protein selectivity.
4. CNR2 (Cannabinoid receptor 2) up-regulates the activity of [this protein] by binding.
  Evidence (PMID 35302493; Homo sapiens, HEK-293A cell; Subtype(s): G15; Source: Bouvier; Cell line: HEK293T (Bouvier); % of 1' G protein subtype (GproteinDb merged): 60%): This study describes the development and validation of a genetically encoded ebBRET-based biosensor platform allowing live-cell mapping of GPCR-G protein coupling preferences covering 12 heterotrimeric G proteins. Profiling of 100 therapeutically relevant human GPCRs resulted in 1500 pathway-specific concentration-response curves and revealed a great diversity of coupling profiles ranging from exquisite selectivity to broad promiscuity.In our dataset, which is the first using unmodified GPCRs and Gα proteins (except for Gs), 29% of the receptors coupled to only one family, whereas others displayed more promiscuity by coupling to 2, 3, or 4 families (36%, 25%, and 10%, respectively).
5. CRHR1 (Corticotropin-releasing hormone receptor 1) up-regulates the activity of [this protein] by binding.
  Evidence (PMID 37742189; Homo sapiens, HEK-293A cell; Subtype(s): G15; Source: Bouvier, Martemyanov; Cell line: HEK293T (Bouvier, Martemyanov); % of 1' G protein subtype (GproteinDb merged): 41%): Here, we quantitatively measure the enzymatic activity of GPCRs in living cells and reveal the G protein selectivity of 124 GPCRs with the exact rank order of their G protein preference. Using this information, we establish a classification of GPCRs by functional selectivity, discover the existence of a G12/13-coupled receptor, G15-coupled receptors, and a variety of subclasses for Gi/o-, Gq-, and Gs-coupled receptors, culminating in development of the predictive algorithm of G protein selectivity.
  Evidence (PMID 35302493; Homo sapiens, HEK-293A cell; Subtype(s): G15; Source: Bouvier, Martemyanov; Cell line: HEK293T (Bouvier, Martemyanov); % of 1' G protein subtype (GproteinDb merged): 41%): This study describes the development and validation of a genetically encoded ebBRET-based biosensor platform allowing live-cell mapping of GPCR-G protein coupling preferences covering 12 heterotrimeric G proteins. Profiling of 100 therapeutically relevant human GPCRs resulted in 1500 pathway-specific concentration-response curves and revealed a great diversity of coupling profiles ranging from exquisite selectivity to broad promiscuity.In our dataset, which is the first using unmodified GPCRs and Gα proteins (except for Gs), 29% of the receptors coupled to only one family, whereas others displayed more promiscuity by coupling to 2, 3, or 4 families (36%, 25%, and 10%, respectively).
6. CRHR2 (Corticotropin-releasing hormone receptor 2) up-regulates the activity of [this protein] by binding.
  Evidence (PMID 37742189; Homo sapiens, HEK-293A cell; Subtype(s): G15; Source: Bouvier, Martemyanov; Cell line: HEK293T (Bouvier, Martemyanov); % of 1' G protein subtype (GproteinDb merged): 49%): Here, we quantitatively measure the enzymatic activity of GPCRs in living cells and reveal the G protein selectivity of 124 GPCRs with the exact rank order of their G protein preference. Using this information, we establish a classification of GPCRs by functional selectivity, discover the existence of a G12/13-coupled receptor, G15-coupled receptors, and a variety of subclasses for Gi/o-, Gq-, and Gs-coupled receptors, culminating in development of the predictive algorithm of G protein selectivity.
  Evidence (PMID 35302493; Homo sapiens, HEK-293A cell; Subtype(s): G15; Source: Bouvier, Martemyanov; Cell line: HEK293T (Bouvier, Martemyanov); % of 1' G protein subtype (GproteinDb merged): 49%): This study describes the development and validation of a genetically encoded ebBRET-based biosensor platform allowing live-cell mapping of GPCR-G protein coupling preferences covering 12 heterotrimeric G proteins. Profiling of 100 therapeutically relevant human GPCRs resulted in 1500 pathway-specific concentration-response curves and revealed a great diversity of coupling profiles ranging from exquisite selectivity to broad promiscuity.In our dataset, which is the first using unmodified GPCRs and Gα proteins (except for Gs), 29% of the receptors coupled to only one family, whereas others displayed more promiscuity by coupling to 2, 3, or 4 families (36%, 25%, and 10%, respectively).
7. CXCR2 (C-X-C chemokine receptor type 2) up-regulates the activity of [this protein] by binding.
  Evidence (PMID 35302493; Homo sapiens, HEK-293A cell; Subtype(s): G15; Source: Bouvier; Cell line: HEK293T (Bouvier); % of 1' G protein subtype (GproteinDb merged): 87%): This study describes the development and validation of a genetically encoded ebBRET-based biosensor platform allowing live-cell mapping of GPCR-G protein coupling preferences covering 12 heterotrimeric G proteins. Profiling of 100 therapeutically relevant human GPCRs resulted in 1500 pathway-specific concentration-response curves and revealed a great diversity of coupling profiles ranging from exquisite selectivity to broad promiscuity.In our dataset, which is the first using unmodified GPCRs and Gα proteins (except for Gs), 29% of the receptors coupled to only one family, whereas others displayed more promiscuity by coupling to 2, 3, or 4 families (36%, 25%, and 10%, respectively).
8. CXCR4 (C-X-C chemokine receptor type 4) up-regulates the activity of [this protein] by binding.
  Evidence (PMID 37742189; Homo sapiens, HEK-293A cell; Subtype(s): G15; Source: Martemyanov; Cell line: HEK293T (Martemyanov); % of 1' G protein subtype (GproteinDb merged): 4%): Here, we quantitatively measure the enzymatic activity of GPCRs in living cells and reveal the G protein selectivity of 124 GPCRs with the exact rank order of their G protein preference. Using this information, we establish a classification of GPCRs by functional selectivity, discover the existence of a G12/13-coupled receptor, G15-coupled receptors, and a variety of subclasses for Gi/o-, Gq-, and Gs-coupled receptors, culminating in development of the predictive algorithm of G protein selectivity.
9. CYSLTR1 (Cysteinyl leukotriene receptor 1) up-regulates the activity of [this protein] by binding.
  Evidence (PMID 31160049; Homo sapiens, HEK-293A cell; GPCR-Ga dataset): Here we systematically quantified ligand-induced interactions between 148 GPCRs and all 11 unique G alpha subunit C-termini. For each receptor, we probed chimeric G alpha subunit activation via a transforming growth factor-alpha (TGF alpha) shedding response in HEK293 cells lacking endogenous Gq/11- and G12/13- signaling.   We defined positive coupling if any member of the subfamily scored LogRAi ≥ -1 and negative coupling if all of the members scored LogRAi < -1 (Figure 3A-B). ROC analysis gives AUC = 0.78 (Figure S4A) when considering high-confidence known coupling data and suggested a threshold of LogRAi ≥ -1.0 for defining true couplings.   The score associated to this interaction has a LogRAi ≥ -1.0.
  Evidence (PMID 35302493; Homo sapiens, HEK-293A cell; Subtype(s): G15; Source: Bouvier; Cell line: HEK293T (Bouvier); % of 1' G protein subtype (GproteinDb merged): 89%): This study describes the development and validation of a genetically encoded ebBRET-based biosensor platform allowing live-cell mapping of GPCR-G protein coupling preferences covering 12 heterotrimeric G proteins. Profiling of 100 therapeutically relevant human GPCRs resulted in 1500 pathway-specific concentration-response curves and revealed a great diversity of coupling profiles ranging from exquisite selectivity to broad promiscuity.In our dataset, which is the first using unmodified GPCRs and Gα proteins (except for Gs), 29% of the receptors coupled to only one family, whereas others displayed more promiscuity by coupling to 2, 3, or 4 families (36%, 25%, and 10%, respectively).
10. CYSLTR2 (Cysteinyl leukotriene receptor 2) up-regulates the activity of [this protein] by binding.
  Evidence (PMID 35302493; Homo sapiens, HEK-293A cell; Subtype(s): G15; Source: Bouvier; Cell line: HEK293T (Bouvier); % of 1' G protein subtype (GproteinDb merged): 100%): This study describes the development and validation of a genetically encoded ebBRET-based biosensor platform allowing live-cell mapping of GPCR-G protein coupling preferences covering 12 heterotrimeric G proteins. Profiling of 100 therapeutically relevant human GPCRs resulted in 1500 pathway-specific concentration-response curves and revealed a great diversity of coupling profiles ranging from exquisite selectivity to broad promiscuity.In our dataset, which is the first using unmodified GPCRs and Gα proteins (except for Gs), 29% of the receptors coupled to only one family, whereas others displayed more promiscuity by coupling to 2, 3, or 4 families (36%, 25%, and 10%, respectively).
11. DRD1 (Dopamine receptor D1) up-regulates the activity of [this protein] by binding.
  Evidence (PMID 37742189; Homo sapiens, HEK-293A cell; Subtype(s): G15; Source: Bouvier, Martemyanov; Cell line: HEK293T (Bouvier, Martemyanov); % of 1' G protein subtype (GproteinDb merged): 52%): Here, we quantitatively measure the enzymatic activity of GPCRs in living cells and reveal the G protein selectivity of 124 GPCRs with the exact rank order of their G protein preference. Using this information, we establish a classification of GPCRs by functional selectivity, discover the existence of a G12/13-coupled receptor, G15-coupled receptors, and a variety of subclasses for Gi/o-, Gq-, and Gs-coupled receptors, culminating in development of the predictive algorithm of G protein selectivity.
  Evidence (PMID 35302493; Homo sapiens, HEK-293A cell; Subtype(s): G15; Source: Bouvier, Martemyanov; Cell line: HEK293T (Bouvier, Martemyanov); % of 1' G protein subtype (GproteinDb merged): 52%): This study describes the development and validation of a genetically encoded ebBRET-based biosensor platform allowing live-cell mapping of GPCR-G protein coupling preferences covering 12 heterotrimeric G proteins. Profiling of 100 therapeutically relevant human GPCRs resulted in 1500 pathway-specific concentration-response curves and revealed a great diversity of coupling profiles ranging from exquisite selectivity to broad promiscuity.In our dataset, which is the first using unmodified GPCRs and Gα proteins (except for Gs), 29% of the receptors coupled to only one family, whereas others displayed more promiscuity by coupling to 2, 3, or 4 families (36%, 25%, and 10%, respectively).
12. DRD5 (Dopamine receptor D5) up-regulates the activity of [this protein] by binding.
  Evidence (PMID 37742189; Homo sapiens, HEK-293A cell; Subtype(s): G15; Source: Bouvier, Martemyanov; Cell line: HEK293T (Bouvier, Martemyanov); % of 1' G protein subtype (GproteinDb merged): 66%): Here, we quantitatively measure the enzymatic activity of GPCRs in living cells and reveal the G protein selectivity of 124 GPCRs with the exact rank order of their G protein preference. Using this information, we establish a classification of GPCRs by functional selectivity, discover the existence of a G12/13-coupled receptor, G15-coupled receptors, and a variety of subclasses for Gi/o-, Gq-, and Gs-coupled receptors, culminating in development of the predictive algorithm of G protein selectivity.
  Evidence (PMID 35302493; Homo sapiens, HEK-293A cell; Subtype(s): G15; Source: Bouvier, Martemyanov; Cell line: HEK293T (Bouvier, Martemyanov); % of 1' G protein subtype (GproteinDb merged): 66%): This study describes the development and validation of a genetically encoded ebBRET-based biosensor platform allowing live-cell mapping of GPCR-G protein coupling preferences covering 12 heterotrimeric G proteins. Profiling of 100 therapeutically relevant human GPCRs resulted in 1500 pathway-specific concentration-response curves and revealed a great diversity of coupling profiles ranging from exquisite selectivity to broad promiscuity.In our dataset, which is the first using unmodified GPCRs and Gα proteins (except for Gs), 29% of the receptors coupled to only one family, whereas others displayed more promiscuity by coupling to 2, 3, or 4 families (36%, 25%, and 10%, respectively).
13. EDNRA (Endothelin-1 receptor) up-regulates the activity of [this protein] by binding.
  Evidence (PMID 35302493; Homo sapiens, HEK-293A cell; Subtype(s): G15; Source: Bouvier; Cell line: HEK293T (Bouvier); % of 1' G protein subtype (GproteinDb merged): 40%): This study describes the development and validation of a genetically encoded ebBRET-based biosensor platform allowing live-cell mapping of GPCR-G protein coupling preferences covering 12 heterotrimeric G proteins. Profiling of 100 therapeutically relevant human GPCRs resulted in 1500 pathway-specific concentration-response curves and revealed a great diversity of coupling profiles ranging from exquisite selectivity to broad promiscuity.In our dataset, which is the first using unmodified GPCRs and Gα proteins (except for Gs), 29% of the receptors coupled to only one family, whereas others displayed more promiscuity by coupling to 2, 3, or 4 families (36%, 25%, and 10%, respectively).
14. F2R (Proteinase-activated receptor 1) up-regulates the activity of [this protein] by binding.
  Evidence (PMID 31160049; Homo sapiens, HEK-293A cell; GPCR-Ga dataset): Here we systematically quantified ligand-induced interactions between 148 GPCRs and all 11 unique G alpha subunit C-termini. For each receptor, we probed chimeric G alpha subunit activation via a transforming growth factor-alpha (TGF alpha) shedding response in HEK293 cells lacking endogenous Gq/11- and G12/13- signaling.   We defined positive coupling if any member of the subfamily scored LogRAi ≥ -1 and negative coupling if all of the members scored LogRAi < -1 (Figure 3A-B). ROC analysis gives AUC = 0.78 (Figure S4A) when considering high-confidence known coupling data and suggested a threshold of LogRAi ≥ -1.0 for defining true couplings.   The score associated to this interaction has a LogRAi ≥ -1.0.
  Evidence (PMID 35302493; Homo sapiens, HEK-293A cell; Subtype(s): G15; Source: Bouvier; Cell line: HEK293T (Bouvier); % of 1' G protein subtype (GproteinDb merged): 87%): This study describes the development and validation of a genetically encoded ebBRET-based biosensor platform allowing live-cell mapping of GPCR-G protein coupling preferences covering 12 heterotrimeric G proteins. Profiling of 100 therapeutically relevant human GPCRs resulted in 1500 pathway-specific concentration-response curves and revealed a great diversity of coupling profiles ranging from exquisite selectivity to broad promiscuity.In our dataset, which is the first using unmodified GPCRs and Gα proteins (except for Gs), 29% of the receptors coupled to only one family, whereas others displayed more promiscuity by coupling to 2, 3, or 4 families (36%, 25%, and 10%, respectively).
15. F2RL1 (Proteinase-activated receptor 2) up-regulates the activity of [this protein] by binding.
  Evidence (PMID 35302493; Homo sapiens, HEK-293A cell; Subtype(s): G15; Source: Bouvier; Cell line: HEK293T (Bouvier); % of 1' G protein subtype (GproteinDb merged): 84%): This study describes the development and validation of a genetically encoded ebBRET-based biosensor platform allowing live-cell mapping of GPCR-G protein coupling preferences covering 12 heterotrimeric G proteins. Profiling of 100 therapeutically relevant human GPCRs resulted in 1500 pathway-specific concentration-response curves and revealed a great diversity of coupling profiles ranging from exquisite selectivity to broad promiscuity.In our dataset, which is the first using unmodified GPCRs and Gα proteins (except for Gs), 29% of the receptors coupled to only one family, whereas others displayed more promiscuity by coupling to 2, 3, or 4 families (36%, 25%, and 10%, respectively).
  Evidence (PMID 31160049; Homo sapiens, HEK-293A cell; GPCR-Ga dataset): Here we systematically quantified ligand-induced interactions between 148 GPCRs and all 11 unique G alpha subunit C-termini. For each receptor, we probed chimeric G alpha subunit activation via a transforming growth factor-alpha (TGF alpha) shedding response in HEK293 cells lacking endogenous Gq/11- and G12/13- signaling.   We defined positive coupling if any member of the subfamily scored LogRAi ≥ -1 and negative coupling if all of the members scored LogRAi < -1 (Figure 3A-B). ROC analysis gives AUC = 0.78 (Figure S4A) when considering high-confidence known coupling data and suggested a threshold of LogRAi ≥ -1.0 for defining true couplings.   The score associated to this interaction has a LogRAi ≥ -1.0.
16. F2RL2 (Proteinase-activated receptor 3) up-regulates the activity of [this protein] by binding.
  Evidence (PMID 31160049; Homo sapiens; GPCR-Ga dataset): Here we systematically quantified ligand-induced interactions between 148 GPCRs and all 11 unique G alpha subunit C-termini. For each receptor, we probed chimeric G alpha subunit activation via a transforming growth factor-alpha (TGF alpha) shedding response in HEK293 cells lacking endogenous Gq/11- and G12/13- signaling.   We defined positive coupling if any member of the subfamily scored LogRAi ≥ -1 and negative coupling if all of the members scored LogRAi < -1 (Figure 3A-B). ROC analysis gives AUC = 0.78 (Figure S4A) when considering high-confidence known coupling data and suggested a threshold of LogRAi ≥ -1.0 for defining true couplings.   The score associated to this interaction has a LogRAi ≥ -1.0.
17. FFAR2 (Free fatty acid receptor 2) up-regulates the activity of [this protein] by binding.
  Evidence (PMID 31160049; Homo sapiens, HEK-293A cell; GPCR-Ga dataset): Here we systematically quantified ligand-induced interactions between 148 GPCRs and all 11 unique G alpha subunit C-termini. For each receptor, we probed chimeric G alpha subunit activation via a transforming growth factor-alpha (TGF alpha) shedding response in HEK293 cells lacking endogenous Gq/11- and G12/13- signaling.   We defined positive coupling if any member of the subfamily scored LogRAi ≥ -1 and negative coupling if all of the members scored LogRAi < -1 (Figure 3A-B). ROC analysis gives AUC = 0.78 (Figure S4A) when considering high-confidence known coupling data and suggested a threshold of LogRAi ≥ -1.0 for defining true couplings.   The score associated to this interaction has a LogRAi ≥ -1.0.
18. GALR2 (Galanin receptor type 2) up-regulates the activity of [this protein] by binding.
  Evidence (PMID 31160049; Homo sapiens, HEK-293A cell; GPCR-Ga dataset): Here we systematically quantified ligand-induced interactions between 148 GPCRs and all 11 unique G alpha subunit C-termini. For each receptor, we probed chimeric G alpha subunit activation via a transforming growth factor-alpha (TGF alpha) shedding response in HEK293 cells lacking endogenous Gq/11- and G12/13- signaling.   We defined positive coupling if any member of the subfamily scored LogRAi ≥ -1 and negative coupling if all of the members scored LogRAi < -1 (Figure 3A-B). ROC analysis gives AUC = 0.78 (Figure S4A) when considering high-confidence known coupling data and suggested a threshold of LogRAi ≥ -1.0 for defining true couplings.   The score associated to this interaction has a LogRAi ≥ -1.0.
  Evidence (PMID 37742189; Homo sapiens, HEK-293A cell; Subtype(s): G15; Source: Martemyanov; Cell line: HEK293T (Martemyanov); % of 1' G protein subtype (GproteinDb merged): 7%): Here, we quantitatively measure the enzymatic activity of GPCRs in living cells and reveal the G protein selectivity of 124 GPCRs with the exact rank order of their G protein preference. Using this information, we establish a classification of GPCRs by functional selectivity, discover the existence of a G12/13-coupled receptor, G15-coupled receptors, and a variety of subclasses for Gi/o-, Gq-, and Gs-coupled receptors, culminating in development of the predictive algorithm of G protein selectivity.
19. GCGR (Glucagon receptor) up-regulates the activity of [this protein] by binding.
  Evidence (PMID 37742189; Homo sapiens, HEK-293A cell; Subtype(s): G15; Source: Bouvier, Martemyanov; Cell line: HEK293T (Bouvier, Martemyanov); % of 1' G protein subtype (GproteinDb merged): 44%): Here, we quantitatively measure the enzymatic activity of GPCRs in living cells and reveal the G protein selectivity of 124 GPCRs with the exact rank order of their G protein preference. Using this information, we establish a classification of GPCRs by functional selectivity, discover the existence of a G12/13-coupled receptor, G15-coupled receptors, and a variety of subclasses for Gi/o-, Gq-, and Gs-coupled receptors, culminating in development of the predictive algorithm of G protein selectivity.
  Evidence (PMID 35302493; Homo sapiens, HEK-293A cell; Subtype(s): G15; Source: Bouvier, Martemyanov; Cell line: HEK293T (Bouvier, Martemyanov); % of 1' G protein subtype (GproteinDb merged): 44%): This study describes the development and validation of a genetically encoded ebBRET-based biosensor platform allowing live-cell mapping of GPCR-G protein coupling preferences covering 12 heterotrimeric G proteins. Profiling of 100 therapeutically relevant human GPCRs resulted in 1500 pathway-specific concentration-response curves and revealed a great diversity of coupling profiles ranging from exquisite selectivity to broad promiscuity.In our dataset, which is the first using unmodified GPCRs and Gα proteins (except for Gs), 29% of the receptors coupled to only one family, whereas others displayed more promiscuity by coupling to 2, 3, or 4 families (36%, 25%, and 10%, respectively).
20. GHSR (Growth hormone secretagogue receptor type 1) up-regulates the activity of [this protein] by binding.
  Evidence (PMID 35302493; Homo sapiens, HEK-293A cell; Subtype(s): G15; Source: Bouvier; Cell line: HEK293T (Bouvier); % of 1' G protein subtype (GproteinDb merged): 89%): This study describes the development and validation of a genetically encoded ebBRET-based biosensor platform allowing live-cell mapping of GPCR-G protein coupling preferences covering 12 heterotrimeric G proteins. Profiling of 100 therapeutically relevant human GPCRs resulted in 1500 pathway-specific concentration-response curves and revealed a great diversity of coupling profiles ranging from exquisite selectivity to broad promiscuity.In our dataset, which is the first using unmodified GPCRs and Gα proteins (except for Gs), 29% of the receptors coupled to only one family, whereas others displayed more promiscuity by coupling to 2, 3, or 4 families (36%, 25%, and 10%, respectively).
21. GIPR (Gastric inhibitory polypeptide receptor) up-regulates the activity of [this protein] by binding.
  Evidence (PMID 37742189; Homo sapiens, HEK-293A cell; Subtype(s): G15; Source: Bouvier, Martemyanov; Cell line: HEK293T (Bouvier, Martemyanov); % of 1' G protein subtype (GproteinDb merged): 44%): Here, we quantitatively measure the enzymatic activity of GPCRs in living cells and reveal the G protein selectivity of 124 GPCRs with the exact rank order of their G protein preference. Using this information, we establish a classification of GPCRs by functional selectivity, discover the existence of a G12/13-coupled receptor, G15-coupled receptors, and a variety of subclasses for Gi/o-, Gq-, and Gs-coupled receptors, culminating in development of the predictive algorithm of G protein selectivity.
  Evidence (PMID 35302493; Homo sapiens, HEK-293A cell; Subtype(s): G15; Source: Bouvier, Martemyanov; Cell line: HEK293T (Bouvier, Martemyanov); % of 1' G protein subtype (GproteinDb merged): 44%): This study describes the development and validation of a genetically encoded ebBRET-based biosensor platform allowing live-cell mapping of GPCR-G protein coupling preferences covering 12 heterotrimeric G proteins. Profiling of 100 therapeutically relevant human GPCRs resulted in 1500 pathway-specific concentration-response curves and revealed a great diversity of coupling profiles ranging from exquisite selectivity to broad promiscuity.In our dataset, which is the first using unmodified GPCRs and Gα proteins (except for Gs), 29% of the receptors coupled to only one family, whereas others displayed more promiscuity by coupling to 2, 3, or 4 families (36%, 25%, and 10%, respectively).
22. GLP1R (Glucagon-like peptide 1 receptor) up-regulates the activity of [this protein] by binding.
  Evidence (PMID 37742189; Homo sapiens, HEK-293A cell; Subtype(s): G15; Source: Bouvier, Martemyanov; Cell line: HEK293T (Bouvier, Martemyanov); % of 1' G protein subtype (GproteinDb merged): 41%): Here, we quantitatively measure the enzymatic activity of GPCRs in living cells and reveal the G protein selectivity of 124 GPCRs with the exact rank order of their G protein preference. Using this information, we establish a classification of GPCRs by functional selectivity, discover the existence of a G12/13-coupled receptor, G15-coupled receptors, and a variety of subclasses for Gi/o-, Gq-, and Gs-coupled receptors, culminating in development of the predictive algorithm of G protein selectivity.
  Evidence (PMID 35302493; Homo sapiens, HEK-293A cell; Subtype(s): G15; Source: Bouvier, Martemyanov; Cell line: HEK293T (Bouvier, Martemyanov); % of 1' G protein subtype (GproteinDb merged): 41%): This study describes the development and validation of a genetically encoded ebBRET-based biosensor platform allowing live-cell mapping of GPCR-G protein coupling preferences covering 12 heterotrimeric G proteins. Profiling of 100 therapeutically relevant human GPCRs resulted in 1500 pathway-specific concentration-response curves and revealed a great diversity of coupling profiles ranging from exquisite selectivity to broad promiscuity.In our dataset, which is the first using unmodified GPCRs and Gα proteins (except for Gs), 29% of the receptors coupled to only one family, whereas others displayed more promiscuity by coupling to 2, 3, or 4 families (36%, 25%, and 10%, respectively).
23. GLP2R (Glucagon-like peptide 2 receptor) up-regulates the activity of [this protein] by binding.
  Evidence (PMID 37742189; Homo sapiens, HEK-293A cell; Subtype(s): G15; Source: Bouvier, Martemyanov; Cell line: HEK293T (Bouvier, Martemyanov); % of 1' G protein subtype (GproteinDb merged): 40%): Here, we quantitatively measure the enzymatic activity of GPCRs in living cells and reveal the G protein selectivity of 124 GPCRs with the exact rank order of their G protein preference. Using this information, we establish a classification of GPCRs by functional selectivity, discover the existence of a G12/13-coupled receptor, G15-coupled receptors, and a variety of subclasses for Gi/o-, Gq-, and Gs-coupled receptors, culminating in development of the predictive algorithm of G protein selectivity.
  Evidence (PMID 35302493; Homo sapiens, HEK-293A cell; Subtype(s): G15; Source: Bouvier, Martemyanov; Cell line: HEK293T (Bouvier, Martemyanov); % of 1' G protein subtype (GproteinDb merged): 40%): This study describes the development and validation of a genetically encoded ebBRET-based biosensor platform allowing live-cell mapping of GPCR-G protein coupling preferences covering 12 heterotrimeric G proteins. Profiling of 100 therapeutically relevant human GPCRs resulted in 1500 pathway-specific concentration-response curves and revealed a great diversity of coupling profiles ranging from exquisite selectivity to broad promiscuity.In our dataset, which is the first using unmodified GPCRs and Gα proteins (except for Gs), 29% of the receptors coupled to only one family, whereas others displayed more promiscuity by coupling to 2, 3, or 4 families (36%, 25%, and 10%, respectively).
24. GNRHR (Gonadotropin-releasing hormone receptor) up-regulates the activity of [this protein] by binding.
  Evidence (PMID 35302493; Homo sapiens, HEK-293A cell; Subtype(s): G15; Source: Bouvier; Cell line: HEK293T (Bouvier); % of 1' G protein subtype (GproteinDb merged): 94%): This study describes the development and validation of a genetically encoded ebBRET-based biosensor platform allowing live-cell mapping of GPCR-G protein coupling preferences covering 12 heterotrimeric G proteins. Profiling of 100 therapeutically relevant human GPCRs resulted in 1500 pathway-specific concentration-response curves and revealed a great diversity of coupling profiles ranging from exquisite selectivity to broad promiscuity.In our dataset, which is the first using unmodified GPCRs and Gα proteins (except for Gs), 29% of the receptors coupled to only one family, whereas others displayed more promiscuity by coupling to 2, 3, or 4 families (36%, 25%, and 10%, respectively).
25. GPR132 (Probable G protein-coupled receptor 132) up-regulates the activity of [this protein] by binding.
  Evidence (PMID 31160049; Homo sapiens, HEK-293A cell; GPCR-Ga dataset): Here we systematically quantified ligand-induced interactions between 148 GPCRs and all 11 unique G alpha subunit C-termini. For each receptor, we probed chimeric G alpha subunit activation via a transforming growth factor-alpha (TGF alpha) shedding response in HEK293 cells lacking endogenous Gq/11- and G12/13- signaling.   We defined positive coupling if any member of the subfamily scored LogRAi ≥ -1 and negative coupling if all of the members scored LogRAi < -1 (Figure 3A-B). ROC analysis gives AUC = 0.78 (Figure S4A) when considering high-confidence known coupling data and suggested a threshold of LogRAi ≥ -1.0 for defining true couplings.   The score associated to this interaction has a LogRAi ≥ -1.0.
26. GPR139 (Probable G protein-coupled receptor 139) up-regulates the activity of [this protein] by binding.
  Evidence (PMID 33886554; Homo sapiens, HBL-5 cell; Subtype(s): G15; Source: Lambert; Cell line: HEK293 (Lambert); % of 1' G protein subtype (GproteinDb merged): 40%): Using this threshold G protein coupling was detected for 22 of the 48 receptors and 48 of the 240 pairings in our sample (Fig 3; S1 File). We detected constitutive coupling of 18 receptors to Gi1, 8 receptors to Gs, 6 receptors to Gq, 7 receptors to G13, and 9 receptors to G15. Of the 22 profiled receptors 11 are annotated for G protein coupling in the IUPHAR Guide to Pharmacology (GtoPdb), and within this set there was excellent agreement between our results and annotated coupling
27. GPR183 (G protein-coupled receptor 183) up-regulates the activity of [this protein] by binding.
  Evidence (PMID 35302493; Homo sapiens, HEK-293A cell; Subtype(s): G15; Source: Bouvier; Cell line: HEK293T (Bouvier); % of 1' G protein subtype (GproteinDb merged): 78%): This study describes the development and validation of a genetically encoded ebBRET-based biosensor platform allowing live-cell mapping of GPCR-G protein coupling preferences covering 12 heterotrimeric G proteins. Profiling of 100 therapeutically relevant human GPCRs resulted in 1500 pathway-specific concentration-response curves and revealed a great diversity of coupling profiles ranging from exquisite selectivity to broad promiscuity.In our dataset, which is the first using unmodified GPCRs and Gα proteins (except for Gs), 29% of the receptors coupled to only one family, whereas others displayed more promiscuity by coupling to 2, 3, or 4 families (36%, 25%, and 10%, respectively).
28. GPR21 (Probable G protein-coupled receptor 21) up-regulates the activity of [this protein] by binding.
  Evidence (PMID 33886554; Homo sapiens, HBL-3 cell; Subtype(s): G15; Source: Lambert; Cell line: HEK293 (Lambert); % of 1' G protein subtype (GproteinDb merged): 43%): Using this threshold G protein coupling was detected for 22 of the 48 receptors and 48 of the 240 pairings in our sample (Fig 3; S1 File). We detected constitutive coupling of 18 receptors to Gi1, 8 receptors to Gs, 6 receptors to Gq, 7 receptors to G13, and 9 receptors to G15. Of the 22 profiled receptors 11 are annotated for G protein coupling in the IUPHAR Guide to Pharmacology (GtoPdb), and within this set there was excellent agreement between our results and annotated coupling
29. GPR26 (G protein-coupled receptor 26) up-regulates the activity of [this protein] by binding.
  Evidence (PMID 33886554; Homo sapiens, culture condition:styrene oxide-grown cell; Subtype(s): G15; Source: Lambert; Cell line: HEK293 (Lambert); % of 1' G protein subtype (GproteinDb merged): 47%): Using this threshold G protein coupling was detected for 22 of the 48 receptors and 48 of the 240 pairings in our sample (Fig 3; S1 File). We detected constitutive coupling of 18 receptors to Gi1, 8 receptors to Gs, 6 receptors to Gq, 7 receptors to G13, and 9 receptors to G15. Of the 22 profiled receptors 11 are annotated for G protein coupling in the IUPHAR Guide to Pharmacology (GtoPdb), and within this set there was excellent agreement between our results and annotated coupling
30. GPR32 (Probable G protein-coupled receptor 32) up-regulates the activity of [this protein] by binding.
  Evidence (PMID 33886554; Homo sapiens, femoral muscle; Subtype(s): G15; Source: Lambert; Cell line: HEK293 (Lambert); % of 1' G protein subtype (GproteinDb merged): 69%): Using this threshold G protein coupling was detected for 22 of the 48 receptors and 48 of the 240 pairings in our sample (Fig 3; S1 File). We detected constitutive coupling of 18 receptors to Gi1, 8 receptors to Gs, 6 receptors to Gq, 7 receptors to G13, and 9 receptors to G15. Of the 22 profiled receptors 11 are annotated for G protein coupling in the IUPHAR Guide to Pharmacology (GtoPdb), and within this set there was excellent agreement between our results and annotated coupling
31. GPR39 (G protein-coupled receptor 39) up-regulates the activity of [this protein] by binding.
  Evidence (PMID 35302493; Homo sapiens, HEK-293A cell; Subtype(s): G15; Source: Bouvier; Cell line: HEK293T (Bouvier); % of 1' G protein subtype (GproteinDb merged): 63%): This study describes the development and validation of a genetically encoded ebBRET-based biosensor platform allowing live-cell mapping of GPCR-G protein coupling preferences covering 12 heterotrimeric G proteins. Profiling of 100 therapeutically relevant human GPCRs resulted in 1500 pathway-specific concentration-response curves and revealed a great diversity of coupling profiles ranging from exquisite selectivity to broad promiscuity.In our dataset, which is the first using unmodified GPCRs and Gα proteins (except for Gs), 29% of the receptors coupled to only one family, whereas others displayed more promiscuity by coupling to 2, 3, or 4 families (36%, 25%, and 10%, respectively).

Regulated entity: GNA15 (part 2 of 4)
Identifier: P30679
Protein name: Guanine nucleotide-binding protein subunit alpha-15